Candidate Homo sapiens genes, from OCR of the figure and alias matching: CXADR, SMOX, PAOX, XRCC1, PBRM1, IK, DYRK3, COCH

Caption: Overview on early and late chlorophyll degradation steps in plants, in particular Arabidopsis thaliana and Vitis vinifera. Dashed arrows indicate unknown enzymatic transformations, the blue dashed lines indicate enzymatic reactions elucidated in this work. Important enzymatic modifications are highlighted in colour. The absolute configuration at C16 remains undetermined. The “n” assignment for non‐fluorescent Chl catabolites (NCCs/ PleBs) originates from primary fluorescent Chl catabolites (pFCC / pPluB) and “epi” assignment for PleBs originates from epi‐pFCC/ pPluB. Black box: Well‐investigated early steps of chlorophyll degradation in plants leading to the formation of pPluB 4 that is further converted to 32‐OH‐pPluB 5. A. thaliana box (red): Branching of the PaO/phyllobilin pathway in A. thaliana occurs at the stage of pPluBs. In the simplified structure for 13, R denotes the identical remaining structural components of 11 and 12. V. vinifera box(blue): Chl degradation pathway leading to yellow Chl catabolites (YCCs / PxBs) as final catabolites as well as deformylated DPleB‐51 8 and DPxB‐63 9 found, for example, in leaf extracts.[ 16 ] In this manuscript, the C16 n‐epimer, PleB 1n , was used for various assays to yield DPleB 8n . Note that the pink Chl catabolite (PiCC / PrB) 7 is not found in V. vinifera and DPrB 14 has so far not been described as natural product but can be produced by YUCCA10 in vitro. Vacuole box (green background): Part of the Chl degradation pathway, which presumably takes place in the plant vacuole
Paper: Unexpected Dual Function of Plant YUCCA Enzymes Links Chlorophyll Catabolism to Auxin Homeostasis. Sina Rütschlin, et al. Angew Chem Int Ed Engl. 2026 Jan 21;65(9). PMC12930011, S1
Pathway figure: Overview on early and late chlorophyll degradation steps in plants, in particular Arabidopsis thaliana and Vitis vinifera
